Pathway: L-isoleucine biosynthesis
Organism: Herpetosiphon aurantiacus (strain ATCC 23779 / DSM 785 / 114-95)

Class: Amino-acid biosynthesis

Sub-pathway: L-isoleucine from 2-oxobutanoate
Step 2 of 4: Ketol-acid reductoisomerase (NADP(+)), gene ilvC (Haur_4447), UniProt A9AZM5, EC 1.1.1.86
  (2R)-2,3-dihydroxy-3-methylbutanoate + NADP(+) = (2S)-2-acetolactate + NADPH + H(+) [RHEA:22068]
  (2R,3R)-2,3-dihydroxy-3-methylpentanoate + NADP(+) = (S)-2-ethyl-2-hydroxy-3-oxobutanoate + NADPH + H(+) [RHEA:13493]
  Cofactors: Mg(2+)
  Evidence for the pathway: by sequence model
